CMP-3-deoxy-D-manno-octulosonate biosynthesis in Rickettsia rickettsii (strain Iowa)

Class: Nucleotide-sugar biosynthesis

Sub-pathway: CMP-3-deoxy-D-manno-octulosonate from 3-deoxy-D-manno-octulosonate and CTP
Step 1 of 1: 3-deoxy-manno-octulosonate cytidylyltransferase, gene kdsB (RrIowa_0624), UniProt B0BXB4, EC 2.7.7.38
  3-deoxy-alpha-D-manno-oct-2-ulosonate + CTP = CMP-3-deoxy-beta-D-manno-octulosonate + diphosphate [RHEA:23448]
  Location: Cytoplasm
  Evidence for the pathway: by sequence model
